Verapamil
Oncorhynchus mykiss, Comparative Toxicogenomics Database, MeSH D014700

Verapamil results in decreased activity of protein:
- ABCB1 (PMID 11408081)
